Reaction catalysed:
- (S)-2-chloropropanoate + NADP(+) = 2-chloroacrylate + NADPH + H(+)
Rhea reactions: (S)-2-chloropropanoate + NADP(+) = 2-chloroacrylate + NADPH + H(+) (RHEA:36591)

Swiss-Prot proteins (1 in 1 organisms):
- Burkholderia sp: caa43 (Q59I44)

This is EC 1.3.1.103, 2-haloacrylate reductase.
Class: Oxidoreductases (EC 1.-.-.-) > Acting on the CH-CH group of donors (EC 1.3.-.-) > With NAD(+) or NADP(+) as acceptor (EC 1.3.1.-)
Comments:
- The enzyme acts in the degradation pathway of unsaturated organohalogen compounds by the bacterium Burkholderia sp. WS.
